Ligand: Gm13306
Organism: Mus musculus

Receptors in cell-cell communication lists:
Ackr2 (Atypical chemokine receptor 2): listed by LIANA mouse consensus, NicheNet v1; predicted
Adra2a (Alpha-2A adrenergic receptor): listed by LIANA mouse consensus, NicheNet v1; predicted
Ccr10 (C-C chemokine receptor type 10): listed by LIANA mouse consensus, NicheNet v1
Ccr2 (C-C chemokine receptor type 2): listed by LIANA mouse consensus, NicheNet v1; predicted
Ccr3 (Probable C-C chemokine receptor type 3): listed by LIANA mouse consensus, NicheNet v1; predicted
Grm7 (Metabotropic glutamate receptor 7): listed by LIANA mouse consensus, NicheNet v1; predicted
Mtnr1a (Melatonin receptor type 1A): listed by LIANA mouse consensus, NicheNet v1; predicted
Ackr3 (Atypical chemokine receptor 3): listed by NicheNet v1; predicted
Ackr4 (Atypical chemokine receptor 4): listed by NicheNet v1; predicted
Adora1 (Adenosine receptor A1): listed by NicheNet v1; predicted
Adora3 (Adenosine receptor A3): listed by NicheNet v1; predicted
Adra2b (Alpha-2B adrenergic receptor): listed by NicheNet v1; predicted
Adra2c (Alpha-2C adrenergic receptor): listed by NicheNet v1; predicted
Agtr2 (Type-2 angiotensin II receptor): listed by NicheNet v1; predicted
Aplnr (Apelin receptor): listed by NicheNet v1; predicted
Bdkrb1 (B1 bradykinin receptor): listed by NicheNet v1; predicted
Bdkrb2 (B2 bradykinin receptor): listed by NicheNet v1; predicted
C3ar1 (C3a anaphylatoxin chemotactic receptor): listed by NicheNet v1; predicted
C5ar1 (C5a anaphylatoxin chemotactic receptor 1): listed by NicheNet v1; predicted
Casr (Extracellular calcium-sensing receptor): listed by NicheNet v1; predicted
Ccr1 (C-C chemokine receptor type 1): listed by NicheNet v1; predicted
Ccr4 (C-C chemokine receptor type 4): listed by NicheNet v1; predicted
Ccr5 (C-C chemokine receptor type 5): listed by NicheNet v1; predicted
Ccr6 (C-C chemokine receptor type 6): listed by NicheNet v1; predicted
Ccr7 (C-C chemokine receptor type 7): listed by NicheNet v1; predicted
Ccr8 (C-C chemokine receptor type 8): listed by NicheNet v1; predicted
Ccr9 (C-C chemokine receptor type 9): listed by NicheNet v1; predicted
Chrm2 (Muscarinic acetylcholine receptor M2): listed by NicheNet v1; predicted
Chrm4 (Muscarinic acetylcholine receptor M4): listed by NicheNet v1; predicted
Cnr1 (Cannabinoid receptor 1): listed by NicheNet v1; predicted
Cnr2 (Cannabinoid receptor 2): listed by NicheNet v1; predicted
Cxcr1 (C-X-C chemokine receptor type 1): listed by NicheNet v1; predicted
Cxcr2 (C-X-C chemokine receptor type 2): listed by NicheNet v1; predicted
Cxcr3 (C-X-C chemokine receptor type 3): listed by NicheNet v1; predicted
Cxcr4 (C-X-C chemokine receptor type 4): listed by NicheNet v1; predicted
Cxcr5 (C-X-C chemokine receptor type 5): listed by NicheNet v1; predicted
Cxcr6 (C-X-C chemokine receptor type 6): listed by NicheNet v1; predicted
Drd2 (Dopamine receptor D2): listed by NicheNet v1; predicted
Drd3 (Dopamine receptor D3): listed by NicheNet v1; predicted
Drd4 (Dopamine receptor D4): listed by NicheNet v1; predicted
Fpr1 (N-formyl peptide receptor 1): listed by NicheNet v1; predicted
Fpr2 (Formyl peptide receptor 2): listed by NicheNet v1; predicted
Gabbr1 (Gamma-aminobutyric acid type B receptor subunit 1): listed by NicheNet v1; predicted
Gabbr2 (Gamma-aminobutyric acid type B receptor subunit 2): listed by NicheNet v1; predicted
Galr1 (Galanin receptor type 1): listed by NicheNet v1; predicted
Galr2 (Galanin receptor type 2): listed by NicheNet v1; predicted
Galr3 (Galanin receptor type 3): listed by NicheNet v1; predicted
Gper1 (G protein-coupled estrogen receptor 1): listed by NicheNet v1; predicted
Gpr17 (Uracil nucleotide/cysteinyl leukotriene receptor): listed by NicheNet v1; predicted
Gpr18 (N-arachidonyl glycine receptor): listed by NicheNet v1; predicted
Gpr55 (G protein-coupled receptor 55): listed by NicheNet v1; predicted
Grm2 (Metabotropic glutamate receptor 2): listed by NicheNet v1; predicted
Grm3 (Metabotropic glutamate receptor 3): listed by NicheNet v1; predicted
Grm4 (Metabotropic glutamate receptor 4): listed by NicheNet v1; predicted
Grm6 (Metabotropic glutamate receptor 6): listed by NicheNet v1; predicted
Grm8 (Metabotropic glutamate receptor 8): listed by NicheNet v1; predicted
Hcar1 (Hydroxycarboxylic acid receptor 1): listed by NicheNet v1; predicted
Hcar2 (Hydroxycarboxylic acid receptor 2): listed by NicheNet v1; predicted
Hrh3 (Histamine H3 receptor): listed by NicheNet v1; predicted
Hrh4 (Histamine H4 receptor): listed by NicheNet v1; predicted
Htr1a (5-hydroxytryptamine receptor 1A): listed by NicheNet v1; predicted
Htr1b (5-hydroxytryptamine receptor 1B): listed by NicheNet v1; predicted
Htr1d (5-hydroxytryptamine receptor 1D): listed by NicheNet v1; predicted
Htr1f (5-hydroxytryptamine receptor 1F): listed by NicheNet v1; predicted
Htr5a (5-hydroxytryptamine receptor 5A): listed by NicheNet v1; predicted
Lpar1 (Lysophosphatidic acid receptor 1): listed by NicheNet v1; predicted
Lpar2 (Lysophosphatidic acid receptor 2): listed by NicheNet v1; predicted
Lpar3 (Lysophosphatidic acid receptor 3): listed by NicheNet v1; predicted
Lpar5 (Lysophosphatidic acid receptor 5): listed by NicheNet v1; predicted
Mchr1 (Melanin-concentrating hormone receptor 1): listed by NicheNet v1; predicted
Mtnr1b (Melatonin receptor type 1B): listed by NicheNet v1; predicted
Nmur1 (Neuromedin-U receptor 1): listed by NicheNet v1; predicted
Nmur2 (Neuromedin-U receptor 2): listed by NicheNet v1; predicted
Npbwr1 (Neuropeptides B/W receptor type 1): listed by NicheNet v1; predicted
Npy1r (Neuropeptide Y receptor type 1): listed by NicheNet v1; predicted
Npy2r (Neuropeptide Y receptor type 2): listed by NicheNet v1; predicted
Npy4r (Neuropeptide Y receptor type 4): listed by NicheNet v1; predicted
Npy5r (Neuropeptide Y receptor type 5): listed by NicheNet v1; predicted
Oprd1 (Delta-type opioid receptor): listed by NicheNet v1; predicted
Oprk1 (Kappa-type opioid receptor): listed by NicheNet v1; predicted
Oprl1 (Nociceptin receptor): listed by NicheNet v1; predicted
Oprm1 (Mu-type opioid receptor): listed by NicheNet v1; predicted
Oxgr1 (2-oxoglutarate receptor 1): listed by NicheNet v1; predicted
P2ry12 (P2Y purinoceptor 12): listed by NicheNet v1; predicted
P2ry13 (P2Y purinoceptor 13): listed by NicheNet v1; predicted
P2ry14 (P2Y purinoceptor 14): listed by NicheNet v1; predicted
P2ry4 (P2Y purinoceptor 4): listed by NicheNet v1; predicted
Ptgdr2 (Prostaglandin D2 receptor 2): listed by NicheNet v1; predicted
Ptger3 (Prostaglandin E2 receptor EP3 subtype): listed by NicheNet v1; predicted
Rxfp3 (Relaxin-3 receptor 1): listed by NicheNet v1; predicted
Rxfp4 (Relaxin-3 receptor 2): listed by NicheNet v1; predicted
S1pr1 (Sphingosine 1-phosphate receptor 1): listed by NicheNet v1; predicted
S1pr2 (Sphingosine 1-phosphate receptor 2): listed by NicheNet v1; predicted
S1pr3 (Sphingosine 1-phosphate receptor 3): listed by NicheNet v1; predicted
S1pr4 (Sphingosine 1-phosphate receptor 4): listed by NicheNet v1; predicted
S1pr5 (Sphingosine 1-phosphate receptor 5): listed by NicheNet v1; predicted
Sstr1 (Somatostatin receptor type 1): listed by NicheNet v1; predicted
Sstr2 (Somatostatin receptor type 2): listed by NicheNet v1; predicted
Sstr3 (Somatostatin receptor type 3): listed by NicheNet v1; predicted
Sstr4 (Somatostatin receptor type 4): listed by NicheNet v1; predicted
Sstr5 (Somatostatin receptor type 5): listed by NicheNet v1; predicted
Sucnr1 (Succinate receptor 1): listed by NicheNet v1; predicted
Tas2r108: listed by NicheNet v1; predicted
Tas2r114 (Taste receptor type 2 member 114): listed by NicheNet v1; predicted
Tas2r118: listed by NicheNet v1; predicted
Tas2r119 (Taste receptor type 2 member 119): listed by NicheNet v1; predicted
Tas2r120 (Taste receptor type 2 member 120): listed by NicheNet v1; predicted
Tas2r121: listed by NicheNet v1; predicted
Tas2r126: listed by NicheNet v1; predicted
Tas2r130: listed by NicheNet v1; predicted
Tas2r135 (Taste receptor type 2 member 135): listed by NicheNet v1; predicted
Tas2r136 (Taste receptor type 2 member 136): listed by NicheNet v1; predicted
Tas2r137: listed by NicheNet v1; predicted
Tas2r138: listed by NicheNet v1; predicted
Tas2r139: listed by NicheNet v1; predicted
Tas2r140 (Taste receptor type 2 member 140): listed by NicheNet v1; predicted
Tas2r144: listed by NicheNet v1; predicted